EC 2.2.1.6: acetolactate synthase (BRENDA) (part 1 of 20)
Reaction: 2 pyruvate = 2-acetolactate + CO2
Class: Transferases > Transferring aldehyde or ketonic groups > Transketolases and transaldolases
Synonyms: acetohydroxy acid synthase, acetohydroxy acid synthase I, acetohydroxy acid synthetase, acetohydroxyacid synthase, acetolactate pyruvate-lyase (carboxylating), acetolactate synthase, acetolactate synthetase, acetolactic synthetase, AHAS, AHAS II, AHAS1, AHAS2, AHAS3, AHASL, AHASS, alpha-acetohydroxy acid synthetase, alpha-acetohydroxyacid synthase, alpha-acetolactate synthase, alpha-acetolactate synthetase, alpha-ALS, ALS, ALS1, ALS2, AlsS, CalS, catabolic acetolactate synthase, EC 4.1.3.18, GST-mALS, GST-wALS, Ilv2, Ilv6, ilvB, ilvB1, ilvB2, ilvG, IlvN, ilvX, Moilv2, Moilv6, More, PF0935, sll1981, synthase, acetolactate, TM_0548, TM_0549, TTHA1213
BRENDA pathways: acetoin degradation; valine metabolism
KEGG pathways: Biosynthesis of secondary metabolites; Butanoate metabolism; C5-Branched dibasic acid metabolism; Glycolysis / Gluconeogenesis; Pantothenate and CoA biosynthesis; Pyruvate metabolism; Valine, leucine and isoleucine biosynthesis
MetaCyc pathways: L-isoleucine biosynthesis I (from threonine); L-isoleucine biosynthesis II; L-isoleucine biosynthesis III; L-isoleucine biosynthesis IV; L-valine biosynthesis; L-valine degradation II; butanol and isobutanol biosynthesis (engineered); pyruvate fermentation to (R)-acetoin I; pyruvate fermentation to (R)-acetoin II; pyruvate fermentation to (S)-acetoin; pyruvate fermentation to isobutanol (engineered)

Protein:
- Saccharomyces cerevisiae, Zea mays, Nicotiana tabacum, Arthrospira platensis, Methanococcus aeolicus, Methanococcus maripaludis, Methanococcus voltae, Methanothermococcus thermolithotrophicus, Euglena gracilis, Cereibacter sphaeroides, Bacillus subtilis, Neurospora crassa, Pseudomonas aeruginosa, Bacillus sp. (in: Bacteria), Thermus aquaticus, Schizosaccharomyces pombe, Arabidopsis thaliana, Hordeum vulgare, Spinacia oleracea, Triticum aestivum, Serratia marcescens, Claviceps purpurea, Escherichia coli, Leuconostoc lactis, Leuconostoc lactis NCW1, Lactococcus lactis, Enterobacter cloacae, Brassica rapa subsp. oleifera, Mycobacterium tuberculosis, Mycobacterium tuberculosis H37Rv, Brassica napus, Pseudomonas fluorescens, Rhodococcus erythropolis, uncultured bacterium, Corynebacterium glutamicum, Bacillus anthracis, Mycobacterium avium, Mycobacterium kansasii, Mycobacteroides abscessus, Candida albicans, Alopecurus aequalis, Malachium aquaticum, Oryza sativa, Helianthus annuus, Nitrosomonas europaea, Salmonella enterica subsp. enterica serovar Typhimurium, Thermotoga maritima, Setaria viridis, Haloferax volcanii, Haloferax volcanii DSM 3757, Azoarcus sp., Azoarcus sp. 22Lin, Klebsiella pneumoniae, Klebsiella pneumoniae KG-1, Klebsiella pneumoniae KG1, Enterococcus faecalis, Amaranthus retroflexus, Digitaria adscendens, Echinochloa crus-galli, Bacillus licheniformis, Bacillus licheniformis WX-02, Corynebacterium glutamicum IWJ001, Corynebacterium glutamicum VWB-1, Descurainia sophia, Anabaena azotica, Anabaena azotica FACHB-686 [Ryan 1974, Singh 1988b, Mazur 1987, Riccardi 1988, Xing 1987, Muhitch 1987, Huppatz 1985a, Shaner 1984, Oda 1982, Semeraro 1977, Holtzclaw 1975, Kuwana 1975, Arfin 1973a, Arfin 1973b, Chin 1973, McDonald 1973, Glatzer 1972, Chang 1997a, Delfourne 1994, Roux 1996, Southan 1996, Singh 1992, Durner 1988, Kil 1998, Yang 1997]
- further papers [Maier 1989, Poulsen 1989, Chong 1997, Eoyang 1988, Carroll 1995, Chang 1997b, Xing 1994, Yang 1993, Kisrieva 2001, Shin 2000, Yoon 2002, Kim 2004, Le 2005a, Lee 2002, Hwang 2003, Yoon 2003a, Duggleby 2005, Tittmann 2005, Kaushal 2003, Lee 2006, Wang 2007, Kim 2005, Le 2005b, Choi 2006, Karim 2006]
- further papers [Choi 2005, Li 2006, Le 2005c, Kaplun 2006, Liu 2008, Nelson 2008, Blombach 2009, Wada 2008, Yun 2008, Choi 2007b, Kalme 2008, Sohn 2008, Chipman 2009, Megha Karanth 2009, Roy 2009, Kingsbury 2009, Zhang 2009, Tougou 2009, Duggleby 2008, Laplante 2009, Yoon 2010, Vyazmensky 2000, Loschonsky 2014a, Guo 2014, Lee 2013a]
- further papers [Loschonsky 2014b, Loschonsky 2014c, Gokhale 2015, Lonhienne 2017a, Baig 2015, Wei 2017, Huo 2018, Liu 2019, Lu 2015, Garcia 2017a, Qu 2017, Sun 2016, Yang 2018, Zheng 2015]
- 2 enzyme form AHS I and AHS II; Escherichia coli [Blatt 1972]
- 2 enzyme forms; Salmonella enterica subsp. enterica serovar Typhimurium, Brassica napus [O'Neill 1972, Bekkaoui 1993]
- 3 isoenzymes: I, II, and III; Escherichia coli, Salmonella enterica subsp. enterica serovar Typhimurium [Barak 1987]
- 3 isoenzymes: I, II, and III; isoenzyme I and II are expressed in wild type cells, isoenzyme III is cryptic; Salmonella enterica subsp. enterica serovar Typhimurium [DeFelice 1982]
- AHAS isoenzyme II; Escherichia coli [Yu 2007]
- ATCC 25419; Serratia marcescens [Joo 1998]
- K-12; 3 isoenzymes: I, II, and III; isoenzyme I and III are expressed in wild type cells, isoenzyme II is cryptic; Escherichia coli [DeFelice 1982]
- K-12; isoenzyme AHS III; Escherichia coli [Squires 1983]
- K-12; isoenzyme I; Escherichia coli [Eoyang 1984]
- K-12; isoenzyme III; isoenzyme I; Escherichia coli [Gollop 1983]
- K-12; wild type and two isogenic strains PS1035, containing only acetohydroxy acid synthase III, and strain PS1036, containing only acetohydroxy acid synthase I; Escherichia coli [DeFelice 1978]
- Roxb. var. ohwianus T. Koyama, sulfonylurea-resistant and sulfonylurea-susceptible biotype; Schoenoplectiella juncoides [Tanaka 2003]
- acetohydroxy acid synthase isozyme II; Escherichia coli [Steinmetz 2010]
- black mexican sweet, two enzyme forms: AHAS I and AHAS II; Zea mays [Singh 1988a]
- black-grass; Alopecurus myosuroides [Gardin 2015]
- collected in Daisen, Japan; Lindernia micrantha, Lindernia procumbens, Schoenoplectiella juncoides [Uchino 2007a]
- collected in South Australia; Lactuca serriola [Lu 2007]
- corn poppy; Papaver rhoeas [Scarabel 2015]
- expression in Escherichia coli; Nicotiana tabacum [Oh 2001]
- expression of both small and catalytic subunit in Escherichia coli; Saccharomyces cerevisiae [Pang 1999]
- gene alsS; Bacillus subtilis, Bacillus subtilis RH33::[pRB63]n [Zhu 2007]
- gene ilvBN; Escherichia coli K-12 [Lee 2005]
- genes ilvBN of the ilvBNC operon, genes ilvB and ilvN encode the catalytic and the small, regulatory subunits, respectively; Corynebacterium glutamicum [Elisakova 2005]
- herbicide sensitive cell line; Arabidopsis thaliana [Mazur 1987]
- isoenzyme I; Escherichia coli [Grimminger 1979]
- isoenzyme II; Escherichia coli [Hill 1997]
- isoenzyme II, recombinantly produced in Escherichia coli HB101/pDU9; Salmonella enterica subsp. enterica serovar Typhimurium [Schloss 1985]
- isoform AHAS II; Escherichia coli [Vyazmensky 2011]
- isoform acetohydroxyacid synthase I; Escherichia coli [Pham 2010]
- isozyme AHAS II; Escherichia coli [Bar-Ilan 2001]
- isozyme I; Escherichia coli [Belenky 2012]
- isozymes AHAS I, AHAS II, AHAS III; Escherichia coli [Vyazmensky 2009]
- isozymes AHAS I-III; Escherichia coli [Chipman 2006]
- isozymes I-III; Escherichia coli [Vinogradov 2005, McCourt 2005]
- isozymes I-III, subunit-encoding genes ilvB and ilvN; Escherichia coli [Vinogradov 2006]
- line M9; Brassica napus [Hu 2015]
- line RSBA2; Raphanus sativus [Vercellino 2018]
- mutant enzymes A122V, W574S, W574L and S653N; Arabidopsis thaliana [Chang 1998]
- overexpression in Escherichia coli; Leuconostoc lactis, Leuconostoc lactis NCW1 [Carroll 1999]
- pH 6 acetolactate forming enzyme; Klebsiella aerogenes [Huseby 1971, St¸rmer 1969]
- petite mutant; Saccharomyces cerevisiae [Dasari 2011]
- small subunit; Nicotiana plumbaginifolia [Hershey 1999]
- strain 1-12, 3 types of enzyme: sensitive pH 8.0 enzyme, insensitive pH 6.0 enzyme, insensitive pH 8.0 enzyme; Klebsiella aerogenes, Klebsiella aerogenes 01. Dez [Asada 1976]
- strain PCC6803, enzyme sll1981, ORF sll1981, an acetolactate synthase homologue; Synechocystis sp. [Chatterjee 2006]

References:
[Ryan 1974] Ryan, E.D.; Kohlhaw, G.B. Subcellular localization of isoleucine-valine biosynthetic enzymes in yeast (1974), J. Bacteriol., 120, 631-637.
[Singh 1988a] Singh, B.K.; Stidham, M.A.; Shaner, D.L. Separation and characterization of two forms of acetohydroxy acid synthase from black mexican sweet corn cells (1988), J. Chromatogr., 444, 251-261.
[Singh 1988b] Singh, B.K.; Stidham, M.A.; Shaner, D.L. Assay of acetohydroxyacid synthase (1988), Anal. Biochem., 171, 173-179.
[Mazur 1987] Mazur, B.J.; Chui, C.F.; Smith, J.K. Isolation and characterization of plant genes coding for acetolactate synthase, the target enzyme for two classes of herbicides (1987), Plant Physiol., 85, 1110-1117.
[Riccardi 1988] Riccardi, G.; DeRossi, E.; Nielsen, E.; DeFelice, M. Detection and characterization of acetohydroxy acid synthase in Spirulina platensis (1988), FEMS Microbiol. Lett., 49, 13-17.
[Xing 1987] Xing, R.; Whitman, W.B. Sulfometuron methyl-sensitive and -resistant acetolactate synthases of the archaebacteria Methanococcus spp. (1987), J. Bacteriol., 169, 4486-4492.
[Barak 1987] Barak, Z.; Chipman, D.M.; Gollop, N. Physiological implications of the specificity of acetohydroxy acid synthase isozymes of enteric bacteria (1987), J. Bacteriol., 169, 3750-3756.
[Muhitch 1987] Muhitch, M.J.; Shaner, D.L.; Stidham, M.A. Imidazolinones and acetohydroxyacid synthase from higher plants (1987), Plant Physiol., 83, 451-456.
[Huppatz 1985a] Huppatz, J.L.; Casida, J.E. Acetohydroxyacid synthase inhibitors: N-phthalyl-L-valine and related compounds (1985), Z. Naturforsch. C, 40, 652-656.
[Schloss 1985] Schloss, J.V.; VanDyk, D.E.; Vasta, J.F.; Kutny, R.M. Purification and properties of Salmonella typhimurium acetolactate synthase isozyme II from Escherichia coli HB101/pDU9 (1985), Biochemistry, 24, 4952-4959.
[Shaner 1984] Shaner, D.L.; Anderson, P.C.; Stidham, M.A. Imidazolinones. Potent inhibitors of acetohydroxyacid synthase (1984), Plant Physiol., 76, 545-546.
[Eoyang 1984] Eoyang, L.; Silverman, P.M. Purification and subunit composition of acetohydroxyacid synthase I from Escherichia coli K-12 (1984), J. Bacteriol., 157, 184-189.
[Gollop 1983] Gollop, N.; Chipman, D.M.; Barak, Z. Inhibition of acetohydroxy acid synthase by leucine (1983), Biochim. Biophys. Acta, 748, 34-39.
[Oda 1982] Oda, Y.; Nakano, Y.; Kitaoka, S. Properties and regulation of valine-sensitive acetolactate synthase from mitochondria of Euglena gracilis (1982), J. Gen. Microbiol., 128, 1211-1216.
[DeFelice 1982] DeFelice, M.; Lago, C.T.; Squires, C.H.; Calvo, J.M. Acetohydroxy acid synthase isoenzymes of Escherichia coli K12 and Salmonella typhimurium (1982), Ann. Microbiol., 133A, 251-256.
[Grimminger 1979] Grimminger, H.; Umbarger, H.E. Acetohydroxy acid synthase I of Escherichia coli: purification and properties (1979), J. Bacteriol., 137, 846-853.
[Semeraro 1977] Semeraro, R.J.; Wixom, R.L. Studies in valine biosynthesis. X. The acetolactate synthase from Rhodopseudomonas spheroides (1977), Microbios, 20, 7-14.
[DeFelice 1978] DeFelice, M.; Squires, C.; Levinthal, M. A comparative study of the acetohydroxy acid synthase isoenzymes of Escherichia coli K-12 (1978), Biochim. Biophys. Acta, 541, 9-17.
[Asada 1976] Asada, Y.; Okuzawa, Y.; Yamaguchi, K. The existence of three types of acetohydroxy acid synthetase in an isoleucine-requiring mutant of Aerobacter aerogenes (1976), Biochim. Biophys. Acta, 429, 1029-1035.
[Holtzclaw 1975] Holtzclaw, W.D.; Chapman, L.F Degradative acetolactate synthase of Bacillus subtilis: purification and properties (1975), J. Bacteriol., 121, 917-922.
[Kuwana 1975] Kuwana, H.; Date, M. Solubilization of valine-sensitive acetohydroxy acid synthetase from Neurospora mitochondria (1975), J. Biochem., 77, 257-259.
[Arfin 1973a] Arfin, S.M.; Koziell, D.A. Acetolactate synthase of Pseudomonas aeruginosa I. Purification and allosteric properties (1973), Biochim. Biophys. Acta, 321, 348-355.
[Arfin 1973b] Arfin, S.M.; Koziell, D.A. Acetolactate synthase of Pseudomonas aeruginosa. II. Evidence for the presence of two nonidentical subunits (1973), Biochim. Biophys. Acta, 321, 356-360.
[Chin 1973] Chin, N.W.; Trela, J.M. Comparison of acetohydroxy-acid synthetases from two extreme thermophilic bacteria (1973), J. Bacteriol., 114, 674-678.
[McDonald 1973] McDonald, R.A.; Satyanarayana, T.; Kaplan, J.G. Biosynthesis of branched-chain amino acids in Schizosaccharomyces pombe: properties of acetohydroxy acid synthetase (1973), J. Bacteriol., 114, 332-340.
[Glatzer 1972] Glatzer, L.; Eakin, E.; Wagner, R.P. Acetohydroxy acid synthetase with a pH optimum of 7.5 from Neurospora crassa mitochondria: characterization and partial purification (1972), J. Bacteriol., 112, 453-464.
[Huseby 1971] Huseby, N.E.; Christensen, T.B.; Olsen, B.R.; St๖rmer, F.C. The pH6 acetolactate-forming enzyme from Aerobacter aerogenes. Subunit structure (1971), Eur. J. Biochem., 20, 209-214.
[St¸rmer 1969] St¸rmer, F.C.; Solberg, Y.; Hovig, T. The pH 6 acetolactate-forming enzyme from Aerobacter aerogenes. Molecular properties (1969), Eur. J. Biochem., 10, 251-260.
[O'Neill 1972] O'Neill, J.P.; Freundlich, M. Two forms of biosynthetic acetohydroxy acid synthetase in Salmonella typhimurium (1972), Biochem. Biophys. Res. Commun., 48, 437-443.
[Blatt 1972] Blatt, J.M.; Pledger, W.J.; Umbarger, H.E. Isoleucine and valine metabolism in Escherichia coli. XX. Multiple forms of acetohydroxy acid synthetase (1972), Biochem. Biophys. Res. Commun., 48, 444-450.
[Squires 1983] Squires, C.H.; DeFelice, M.; Devereux, J.; Calvo, J.M. Molecular structure of ilvIH and its evolutionary relationship to ilvG in Escherichia coli K12 (1983), Nucleic Acids Res., 11, 5299-5313.
[Chang 1997a] Chang, A.K.; Duggleby, R.G. Expression, purification and characterization of Arabidopsis thaliana acetohydroxyacid synthase (1997), Biochem. J., 327, 161-169.
[Chang 1998] Chang, A.K.; Duggleby, R.G. Herbicide-resistant forms of Arabidopsis thaliana acetohydroxyacid synthase: characterization of the catalytic properties and sensitivity to inhibitors of four defined mutants (1998), Biochem. J., 333, 765-777.
[Hill 1997] Hill, C.H.; Pang, S.S.; Duggleby, R.G. Purification of Escherichia coli acetohydroxyacid synthase isoenzyme II and reconstitution of active enzyme from its individual pure subunits (1997), Biochem. J., 327, 891-898.
[Delfourne 1994] Delfourne, E.; Bastide, J.; Badon, R.; Rachon, A.; Genix, P. Specificity of plant acetohydroxyacid synthase: formation of products and inhibition by herbicides (1994), Plant Physiol. Biochem., 32, 473-477.
[Roux 1996] Roux, C.; Delfourne, E.; Bastide, J. Activation and inhibition of maize acetohydroxyacid synthase by thiamine analogues (1996), Plant Physiol. Biochem., 34, 293-299.
[Bekkaoui 1993] Bekkaoui, F.; Schorr, P.; Crosby, W.L. Acetolactate synthase from Brassica napus: immunological characterization and quarternary structure of the native enzyme (1993), Physiol. Plant., 88, 475-484.
[Southan 1996] Southan, M.D.; Copeland, L. Physical and kinetic properties of acetohydroxyacid synthase from wheat leaves (1996), Physiol. Plant., 98, 824-832.
[Singh 1992] Singh, B.; Szamosi, I.; Hand, J.M.; Misra, R. Arabidopsis acetohydroxyacid synthase expressed in Escherichia coli is insensitive to the feedback inhibitors (1992), Plant Physiol., 99, 812-815.
[Durner 1988] Durner, J.; Böger, P. Acetolactate synthase from barley (Hordeum vulgare L.): purification and partial characterization (1988), Z. Naturforsch. C, 43, 850-856.
[Kil 1998] Kil, M.W.; Chang, S.I. Expression in Escherichia coli, purification, and characterization of the tobacco sulfonylurea herbicide-resistant recombinant acetolactate synthase and its interaction with the triazolopyrimidine herbicides (1998), J. Biochem. Mol. Biol., 31, 287-295.
[Joo 1998] Joo, H.S.; Kim, S.S. Purification and characterization of the catabolic alpha-acetolactate synthase from Serratia marcescens (1998), J. Biochem. Mol. Biol., 31, 37-43.
[Yang 1997] Yang, J.; Kim, S. Effect of pyrimidylsalicylate on the valine sensitive acetolactate synthase purified from Serratia marcescens (1997), J. Biochem. Mol. Biol., 30, 13-17.
[Maier 1989] Maier, W.; Luthra, R.; Gröger, D. Acetohydroxyacid synthase from Claviceps purpurea: partial purification and characterization (1989), J. Basic Microbiol., 29, 483-490.
[Poulsen 1989] Poulsen, C.; Stougaard, P. Purification and properties of Saccharomyces cerevisiae acetolactate synthase from recombinant Escherichia coli (1989), Eur. J. Biochem., 185, 433-439.
[Chong 1997] Chong, C.K.; Chang, S.I.; Choi, J.D. Purification and characterization of acetolactate synthase from barley (1997), J. Biochem. Mol. Biol., 30, 274-279.
[Eoyang 1988] Eoyang, L.; Silverman, P.M. Purification and assays of acetolactate synthase I from Escherichia coli K-12 (1988), Methods Enzymol., 166, 435-445.
[Carroll 1995] Carroll, N.M.; Sheehan, D.; Cogan, T.M. Purification of alpha-acetolactate synthase from Leuconostoc lactis NCW1 (1995), Biochem. Soc. Trans., 23, 366S.
[Chang 1997b] Chang, S.I.; Kang, M.K.; Choi, J.D.; Namgoong, S.K. Soluble overexpression in Escherichia coli, and purification and characterization of wild-type recombinant tobacco acetolactate synthase (1997), Biochem. Biophys. Res. Commun., 234, 549-553.
[Xing 1994] Xing, R.; Whitman, W.B. Purification and characterization of the oxygen-sensitive acetohydroxy acid synthase from the archaebacterium Methanococcus aeolicus (1994), J. Bacteriol., 176, 1207-1213.
[Yang 1993] Yang, J.H.; Kim, S.S. Purification and characterization of the valine sensitive acetolactate synthase from Serratia marcescens ATCC 25419 (1993), Biochim. Biophys. Acta, 1157, 178-184.
[Kisrieva 2001] Kisrieva, Y.S.; Serebrennikov, V.M.; Eneiskaya, E.V.; Zagustina, N.A.; Bezborodov, A.M. Isolation, purification, and characterization of acetolactate synthase from a Lactococcus lactis culture (2001), Appl. Biochem. Microbiol., 37, 201-205.
[Shin 2000] Shin, H.J.; Chong, C.K.; Chang, S.I.; Choi, J.D. Structural and functional role of cysteinyl residues in tobacco acetolactate synthase (2000), Biochem. Biophys. Res. Commun., 271, 801-806.
[Oh 2001] Oh, K.J.; Park, E.J.; Yoon, M.Y.; Han, T.R.; Choi, J.D. Roles of histidine residues in tobacco acetolactate synthase (2001), Biochem. Biophys. Res. Commun., 282, 1237-1243.
[Yoon 2002] Yoon, T.Y.; Chung, S.M.; Chang, S.I.; Yoon, M.Y.; Hahn, T.R.; Choi, J.D. Roles of lysine 219 and 255 residues in tobacco acetolactate synthase (2002), Biochem. Biophys. Res. Commun., 293, 433-439.
[Kim 2004] Kim, J.; Beak, D.G.; Kim, Y.T.; Choi, J.D.; Yoon, M.Y. Effects of deletions at the C-terminus of tobacco acetohydroxyacid synthase on the enzyme activity and cofactor binding (2004), Biochem. J., 384, 59-68.
[Pang 1999] Pang, S.S.; Duggleby, R.G. Expression, purification, characterization, and reconstitution of the large and small subunits of yeast acetohydroxyacid synthase (1999), Biochemistry, 38, 5222-5231.
[Bar-Ilan 2001] Bar-Ilan, A.; Balan, V.; Tittmann, K.; Golbik, R.; Vyazmensky, M.; Hubner, G.; Barak, Z.; Chipman, D.M. Binding and activation of thiamin diphosphate in acetohydroxyacid synthase (2001), Biochemistry, 40, 11946-11954.
[Le 2005a] Le, D.T.; Yoon, M.Y.; Tae Kim, Y.; Choi, J.D. Two consecutive aspartic acid residues conferring herbicide resistance in tobacco acetohydroxy acid synthase (2005), Biochim. Biophys. Acta, 1749, 103-112.
[Lee 2002] Lee, B.W.; Choi, J.D.; Yoon, M.Y. Steady-state kinetics of the recombinant acetohydroxy acid synthase from tobacco (2002), Bull. Korean Chem. Soc., 23, 765-768.
[Hwang 2003] Hwang, J.; Kim, J.; Kim, Y.t.; Choi, J.d.; Yoon, M.y. Lag time of the recombinant acetohydroxy acid synthase from tobacco (2003), Bull. Korean Chem. Soc., 24, 1856-1858.
[Carroll 1999] Carroll, N.M.; Ross, R.P.; Kelly, S.M.; Price, N.C.; Sheehan, D.; Cogan, T.M. Characterization of recombinant acetolactate synthase from Leuconostoc lactis NCW1 (1999), Enzyme Microb. Technol., 25, 61-67.
[Yoon 2003a] Yoon, M.Y.; Hwang, J.H.; Choi, M.K.; Baek, D.K.; Kim, J.; Kim, Y.T.; Choi, J.D. The active site and mechanism of action of recombinant acetohydroxy acid synthase from tobacco (2003), FEBS Lett., 555, 185-191.
[Duggleby 2005] Duggleby, R.G. Suicide inhibition of acetohydroxyacid synthase by hydroxypyruvate (2005), J. Enzyme Inhib. Med. Chem., 20, 1-4.
[Tanaka 2003] Tanaka, Y. Properties of acetolactate synthase from sulfonylurea-resistant Scirpus juncoides Roxb. var. ohwianus T. Koyama (2003), Pestic. Biochem. Physiol., 77, 147-153.
[Hershey 1999] Hershey, H.P.; Schwartz, L.J.; Gale, J.P.; Abell, L.M. Cloning and functional expression of the small subunit of acetolactate synthase from Nicotiana plumbaginifolia (1999), Plant Mol. Biol., 40, 795-806.
[Tittmann 2005] Tittmann, K.; Vyazmensky, M.; Hubner, G.; Barak, Z.; Chipman, D.M. The carboligation reaction of acetohydroxyacid synthase II: steady-state intermediate distributions in wild type and mutants by NMR (2005), Proc. Natl. Acad. Sci. USA, 102, 553-558.
[Kaushal 2003] Kaushal, A.; Pabbi, S.; Sharma, P. Characterization of 2,3-butanediol-forming and valine-sensitive alpha-acetolactate synthase of Enterobacter cloacae (2003), World J. Microbiol. Biotechnol., 19, 487-493.
[Elisakova 2005] Elisakova, V.; Patek, M.; Holatko, J.; Nesvera, J.; Leyval, D.; Goergen, J.L.; Delaunay, S. Feedback-resistant acetohydroxy acid synthase increases valine production in Corynebacterium glutamicum (2005), Appl. Environ. Microbiol., 71, 207-213.
[Vinogradov 2005] Vinogradov, M.; Kaplun, A.; Vyazmensky, M.; Engel, S.; Golbik, R.; Tittmann, K.; Uhlemann, K.; Meshalkina, L.; Barak, Z.; Huebner, G.; Chipman, D.M. Monitoring the acetohydroxy acid synthase reaction and related carboligations by circular dichroism spectroscopy (2005), Anal. Biochem., 342, 126-133.
[Lee 2006] Lee, Y.T.; Duggleby, R.G. Mutations in the regulatory subunit of yeast acetohydroxyacid synthase affect its activation by MgATP (2006), Biochem. J., 395, 331-336.
[Vinogradov 2006] Vinogradov, V.; Vyazmensky, M.; Engel, S.; Belenky, I.; Kaplun, A.; Kryukov, O.; Barak, Z.; Chipman, D.M. Acetohydroxyacid synthase isozyme I from Escherichia coli has unique catalytic and regulatory properties (2006), Biochim. Biophys. Acta, 1760, 356-363.
[Wang 2007] Wang, J.G.; Xiao, Y.J.; Li, Y.H.; Ma, Y.; Li, Z.M. Identification of some novel AHAS inhibitors via molecular docking and virtual screening approach (2007), Bioorg. Med. Chem., 15, 374-380.
[Kim 2005] Kim, J.; Choi, J.; Kim, B.; Yoon, M. Characterization of the catalytic properties of recombinant acetohydroxyacid synthase from tobacco (2005), Bull. Korean Chem. Soc., 26, 260-264.
[Le 2005b] Le, D.T.; Choi, J. FAD-independent and herbicide-resistant mutants of tobacco acetohydroxy acid synthase (2005), Bull. Korean Chem. Soc., 26, 916-920.
[Choi 2006] Choi, K.; Noh, K.M.; Choi, J.; Park, J.; Won, H.; Kim, J.; Kim, J.; Yoon, M. Sulfonylurea is a non-competitive inhibitor of acetohydroxyacid synthase from Mycobacterium tuberculosis (2006), Bull. Korean Chem. Soc., 27, 1697-1700.
[Karim 2006] Karim, M.; Shim, M.; Kim, J.; Choi, K.; Kim, J.; Choi, J.; Yoon, M. The catalytic role of the W573 in the mobile loop of recombinant acetohydroxyacid synthase from tobacco (2006), Bull. Korean Chem. Soc., 27, 549-555.
[Chipman 2006] Chipman, D.M.; Duggleby, R.G.; Tittmann, K. Mechanisms of acetohydroxyacid synthases (2006), Curr. Opin. Chem. Biol., 10, 88.
[Choi 2005] Choi, K.J.; Yu, Y.G.; Hahn, H.G.; Choi, J.D.; Yoon, M.Y. Characterization of acetohydroxyacid synthase from Mycobacterium tuberculosis and the identification of its new inhibitor from the screening of a chemical library (2005), FEBS Lett., 579, 4903-4910.
[Zhu 2007] Zhu, Y.; Chen, X.; Chen, T.; Zhao, X. Enhancement of riboflavin production by overexpression of acetolactate synthase in a pta mutant of Bacillus subtilis (2007), FEMS Microbiol. Lett., 266, 224-230.
[Li 2006] Li, Y.X.; Luo, Y.P.; Xi, Z.; Niu, C.; He, Y.Z.; Yang, G.F. Design and syntheses of novel phthalazin-1(2H)-one derivatives as acetohydroxyacid synthase inhibitors (2006), J. Agric. Food Chem., 54, 9135-9139.
[Le 2005c] Le, D.T.; Yoon, M.Y.; Kim, Y.T.; Choi, J.D. Roles of three well-conserved arginine residues in mediating the catalytic activity of tobacco acetohydroxy acid synthase (2005), J. Biochem., 138, 35-40.
[Kaplun 2006] Kaplun, A.; Vyazmensky, M.; Zherdev, Y.; Belenky, I.; Slutzker, A.; Mendel, S.; Barak, Z.; Chipman, D.M.; Shaanan, B. Structure of the regulatory subunit of acetohydroxyacid synthase isozyme III from Escherichia coli (2006), J. Mol. Biol., 357, 951-963.
[Lee 2005] Lee, C.R.; Koo, B.M.; Cho, S.H.; Kim, Y.J.; Yoon, M.J.; Peterkofsky, A.; Seok, Y.J. Requirement of the dephospho-form of enzyme IIANtr for derepression of Escherichia coli K-12 ilvBN expression (2005), Mol. Microbiol., 58, 334-344.
[Chatterjee 2006] Chatterjee, A.; Dastidar, K.G.; Maitra, S.; Das-Chatterjee, A.; Dihazi, H.; Eschrich, K.; Majumder, A.L. sll1981, an acetolactate synthase homologue of Synechocystis sp. PCC6803, functions as L-myo-inositol 1-phosphate synthase (2006), Planta, 224, 367-379.
[McCourt 2005] McCourt, J.A.; Duggleby, R.G. How an enzyme answers multiple-choice questions (2005), Trends Biochem. Sci., 30, 222-225.
[Liu 2008] Liu, F.; Zhang, F.; Jin, Z.; He, Y.; Fang, H.; Ye, Q.; Zhou, W. Determination of acetolactate synthase activity and protein content of oilseed rape (Brassica napus L.) leaves using visible/near-infrared spectroscopy (2008), Anal. Chim. Acta, 629, 56-65.
[Nelson 2008] Nelson, D.; Duxbury, T. The distribution of acetohydroxyacid synthase in soil bacteria (2008), Antonie van Leeuwenhoek, 93, 123-132.
[Blombach 2009] Blombach, B.; Hans, S.; Bathe, B.; Eikmanns, B.J. Acetohydroxyacid synthase, a novel target for improvement of L-lysine production by Corynebacterium glutamicum (2009), Appl. Environ. Microbiol., 75, 419-427.
[Vyazmensky 2009] Vyazmensky, M.; Zherdev, Y.; Slutzker, A.; Belenky, I.; Kryukov, O.; Barak, Z.; Chipman, D.M. Interactions between large and small subunits of different acetohydroxyacid synthase isozymes of Escherichia coli (2009), Biochemistry, 48, 8731-8737.
[Wada 2008] Wada, M.; Hijikata, N.; Aoki, R.; Takesue, N.; Yokota, A. Enhanced valine production in Corynebacterium glutamicum with defective H+-ATPase and C-terminal truncated acetohydroxyacid synthase (2008), Biosci. Biotechnol. Biochem., 72, 2959-2965.
[Yun 2008] Yun, H.; Kim, B.G. Asymmetric synthesis of (S)-alpha-methylbenzylamine by recombinant Escherichia coli co-expressing omega-transaminase and acetolactate synthase (2008), Biosci. Biotechnol. Biochem., 72, 3030-3033.
[Choi 2007b] Choi, K.; Pham, C.N.; Jung, H.; Han, S.; Choi, J.; Kim, J.; Yoon, M. Expression of acetohydroxyacid synthase from Bacillus anthracis and its potent inhibitors (2007), Bull. Korean Chem. Soc., 28, 1109-1113.
[Yu 2007] Yu, Z.; Niu, C.; Ban, S.; Wen, X.; Xi, Z. Study on structure-activity relationship of mutation-dependent herbicide resistance acetohydroxyacid synthase through 3D-QSAR and mutation (2007), Chin. Sci. Bull., 52, 1929-1941.
[Kalme 2008] Kalme, S.; Pham, C.; Gedi, V.; Le, D.; Choi, J.; Kim, S.; Yoon, M. Inhibitors of Bacillus anthracis acetohydroxyacid synthase (2008), Enzyme Microb. Technol., 43, 270-275.
[Sohn 2008] Sohn, H.; Lee, K.S.; Ko, Y.K.; Ryu, J.W.; Woo, J.C.; Koo, D.W.; Shin, S.J.; Ahn, S.J.; Shin, A.R.; Song, C.H.; Jo, E.K.; Park, J.K.; Kim, H.J. In vitro and ex vivo activity of new derivatives of acetohydroxyacid synthase inhibitors against Mycobacterium tuberculosis and non-tuberculous mycobacteria (2008), Int. J. Antimicrob. Agents, 31, 567-571.
[Chipman 2009] Chipman, D.; Barak, Z.; Shaanan, B.; Vyazmensky, M.; Binshtein, E.; Belenky, I.; Temam, V.; Steinmetz, A.; Golbik, R.; Tittmann, K. Origin of the specificities of acetohydroxyacid synthases and glyoxylate carboligase (2009), J. Mol. Catal. B, 61, 50-55.
[Megha Karanth 2009] Megha Karanth, N.; Mitra, A.; Sarma, S. Solution NMR studies of acetohydroxy acid synthase I: Identification of the sites of inter-subunit interactions using multidimensional NMR methods (2009), J. Mol. Catal. B, 61, 7-13.
[Roy 2009] Roy, K.; Paul, S. Docking and 3D-QSAR studies of acetohydroxy acid synthase inhibitor sulfonylurea derivatives (2009), J. Mol. Model., 16, 951-964.
[Kingsbury 2009] Kingsbury, J.M.; McCusker, J.H. Cytocidal amino acid starvation of Saccharomyces cerevisiae and Candida albicans acetolactate synthase (ilv2{Delta}) mutants is influenced by the carbon source and rapamycin (2009), Microbiology, 156, 929-939.
[Zhang 2009] Zhang, F.; Jin, Z.; Naeem, M.; Ahmed, Z.; Gong, H.; Lu, L.; Ye, Q.; Zhou, W. Spatial and temporal changes in acetolactate synthase activity as affected by new herbicide ZJ0273 in rapeseed, barley and water chickweed (2009), Pestic. Biochem. Physiol., 95, 63-71.
[Tougou 2009] Tougou, M.; Yamagishi, N.; Furutani, N.; Kaku, K.; Shimizu, T.; Takahata, Y.; Sakai, J.; Kanematsu, S.; Hidaka, S. The application of the mutated acetolactate synthase gene from rice as the selectable marker gene in the production of transgenic soybeans (2009), Plant Cell Rep., 28, 769-776.
[Duggleby 2008] Duggleby, R.G.; McCourt, J.A.; Guddat, L.W. Structure and mechanism of inhibition of plant acetohydroxyacid synthase (2008), Plant Physiol. Biochem., 46, 309-324.
[Lu 2007] Lu, Y.Q.; Baker, J.; Preston, C. The spread of resistance to acetolactate synthase inhibiting herbicides in a wind borne, self-pollinated weed species, Lactuca serriola L. (2007), Theor. Appl. Genet., 115, 443-450.
[Laplante 2009] Laplante, J.; Rajcan, I.; Tardif, F.J. Multiple allelic forms of acetohydroxyacid synthase are responsible for herbicide resistance in Setaria viridis (2009), Theor. Appl. Genet., 119, 577-585.
[Uchino 2007a] Uchino, A.; Watanabe, H. Effects of pyruvate and sucrose on acetolactate synthase activity in Lindernia species and Schoenoplectus juncoides in an in vivo assay (2007), Weed Biol. Manag., 7, 184-187.
[Dasari 2011] Dasari, S.; Koelling, R. Cytosolic localization of acetohydroxyacid synthase Ilv2 and its impact on diacetyl formation during beer fermentation (2011), Appl. Environ. Microbiol., 77, 727-731.
[Steinmetz 2010] Steinmetz, A.; Vyazmensky, M.; Meyer, D.; Barak, Z.E.; Golbik, R.; Chipman, D.M.; Tittmann, K. Valine 375 and phenylalanine 109 confer affinity and specificity for pyruvate as donor substrate in acetohydroxy acid synthase isozyme II from Escherichia coli (2010), Biochemistry, 49, 5188-5199.
[Vyazmensky 2011] Vyazmensky, M.; Steinmetz, A.; Meyer, D.; Golbik, R.; Barak, Z.; Tittmann, K.; Chipman, D.M. Significant catalytic roles for Glu47 and Gln 110 in all four of the C-C bond-making and -breaking steps of the reactions of acetohydroxyacid synthase II (2011), Biochemistry, 50, 3250-3260.
[Yoon 2010] Yoon, M.; Gedi, V.; Kim, J.; Park, Y.; Kim, D.; Park, E.; Choi, J. Structural and functional evaluation of three well-conserved serine residues in tobacco acetohydroxyacid synthase (2010), Biochimie, 92, 65-70.
[Pham 2010] Pham, N.C.; Moon, J.Y.; Cho, J.H.; Lee, S.J.; Park, J.S.; Kim, D.E.; Park, Y.; Yoon, M.Y. Characterization of acetohydroxyacid synthase I from Escherichia coli K-12 and identification of its inhibitors (2010), Biosci. Biotechnol. Biochem., 74, 2281-2286.
[Belenky 2012] Belenky, I.; Steinmetz, A.; Vyazmensky, M.; Barak, Z.; Tittmann, K.; Chipman, D.M. Many of the functional differences between acetohydroxyacid synthase (AHAS) isozyme I and other AHASs are a result of the rapid formation and breakdown of the covalent acetolactate-thiamin diphosphate adduct in AHAS I (2012), FEBS J., 279, 1967-1979.
[Vyazmensky 2000] Vyazmensky, M.; Barak, Z.; Chipman, D.M., Eichler, J. Characterization of acetohydroxy acid synthase activity in the archaeon Haloferax volcanii (2000), Comp. Biochem. Physiol. B Biochem. Mol. Biol., 125, 205-210.
[Loschonsky 2014a] Loschonsky, S.; Wacker, T.; Waltzer, S.; Giovannini, P.P.; McLeish, M.J.; Andrade, S.L.; Mueller, M. Extended reaction scope of thiamine diphosphate dependent cyclohexane-1,2-dione hydrolase: from C-C bond cleavage to C-C bond ligation (2014), Angew. Chem. Int. Ed. Engl., 53, 14402-14406.
[Guo 2014] Guo, X.W.; Zhang, Y.H.; Cao, C.H.; Shen, T.; Wu, M.Y.; Chen, Y.F.; Zhang, C.Y.; Xiao, D.G. Enhanced production of 2,3-butanediol by overexpressing acetolactate synthase and acetoin reductase in Klebsiella pneumoniae (2014), Biotechnol. Appl. Biochem., 61, 707-715.
[Lee 2013a] Lee, M.; Lee, S.; Cho, J.; Ryu, S.; Koo, B.; Yoon, M. Role of a highly conserved and catalytically important glutamate-49 in the Enterococcus faecalis acetolactate synthase (2013), Bull. Korean Chem. Soc., 34, 669-672.
[Loschonsky 2014b] Loschonsky, S.; Waltzer, S.; Fraas, S.; Wacker, T.; Andrade, S.L.; Kroneck, P.M.; Mueller, M. Catalytic scope of the thiamine-dependent multifunctional enzyme cyclohexane-1,2-dione hydrolase (2014), ChemBioChem, 15, 389-392.
[Loschonsky 2014c] Loschonsky, S.; Waltzer, S.; Brecht, V.; Mueller, M. Elucidation of the enantioselective cyclohexane-1,2-dione hydrolase catalyzed formation of (S)-acetoin (2014), ChemCatChem, 6, 969-972.
[Gokhale 2015] Gokhale, K.; Tilak, B. Mechanisms of bacterial acetohydroxyacid synthase (AHAS) and specific inhibitors of Mycobacterium tuberculosis AHAS as potential drug candidates against tuberculosis (2015), Curr. Drug Targets, 16, 689-699.
[Lonhienne 2017a] Lonhienne, T.; Garcia, M.D.; Guddat, L.W. The role of a FAD cofactor in the regulation of acetohydroxyacid synthase by redox signaling molecules (2017), J. Biol. Chem., 292, 5101-5109.
[Hu 2015] Hu, M.; Pu, H.; Long, W.; Gao, J.; Qi, C.; Zhang, J.; Chen, S. Enzymatic characteristics of acetolactate synthase mutant S638N in Brassica napus and its resistance to ALS inhibitor herbicides (2015), Acta Agron. Sin., 41, 1353-1360 .
[Baig 2015] Baig, I.A.; Moon, J.Y.; Lee, S.C.; Ryoo, S.W.; Yoon, M.Y. Development of ssDNA aptamers as potent inhibitors of Mycobacterium tuberculosis acetohydroxyacid synthase (2015), Biochim. Biophys. Acta, 1854, 1338-1350 .
[Wei 2017] Wei, W.; Zhou, S.; Cheng, D.; Li, Y.; Liu, J.; Xie, Y.; Li, Y.; Li, Z. Design, synthesis and herbicidal activity study of aryl 2,6-disubstituted sulfonylureas as potent acetohydroxyacid synthase inhibitors (2017), Bioorg. Med. Chem. Lett., 27, 3365-3369 .
[Huo 2018] Huo, Y.; Zhan, Y.; Wang, Q.; Li, S.; Yang, S.; Nomura, C.T.; Wang, C.; Chen, S. Acetolactate synthase (AlsS) in Bacillus licheniformis WX-02 enzymatic properties and efficient functions for acetoin/butanediol and L-valine biosynthesis (2018), Bioprocess Biosyst. Eng., 41, 87-96 .
[Gardin 2015] Gardin, J.A.; Gouzy, J.; Carrere, S.; Delye, C. ALOMYbase, a resource to investigate non-target-site-based resistance to herbicides inhibiting acetolactate-synthase (ALS) in the major grass weed Alopecurus myosuroides (black-grass) (2015), BMC Genomics, 16, 590 .
[Liu 2019] Liu, Y.; Wang, X.; Zhan, J.; Hu, J. The 138th residue of acetohydroxyacid synthase in Corynebacterium glutamicum is important for the substrate binding specificity (2019), Enzyme Microb. Technol., 129, 109357 .
[Lu 2015] Lu, W.; Baig, I.A.; Sun, H.J.; Cui, C.J.; Guo, R.; Jung, I.P.; Wang, D.; Dong, M.; Yoon, M.Y.; Wang, J.G. Synthesis, crystal structure and biological evaluation of substituted quinazolinone benzoates as novel antituberculosis agents targeting acetohydroxyacid synthase (2015), Eur. J. Med. Chem., 94, 298-305 .
[Garcia 2017a] Garcia, M.D.; Wang, J.G.; Lonhienne, T.; Guddat, L.W. Crystal structure of plant acetohydroxyacid synthase, the target for several commercial herbicides (2017), FEBS J., 284, 2037-2051 .
[Qu 2017] Qu, R.Y.; Yang, J.F.; Devendar, P.; Kang, W.M.; Liu, Y.C.; Chen, Q.; Niu, C.W.; Xi, Z.; Yang, G.F. Discovery of New 2-[(4,6-Dimethoxy-1,3,5-triazin-2-yl)oxy]-6-(substituted phenoxy)benzoic acids as flexible inhibitors of Arabidopsis thaliana acetohydroxyacid synthase and its P197L Mutant (2017), J. Agric. Food Chem., 65, 11170-11178 .
[Sun 2016] Sun, Y.; Zhang, X.; Wu, C.; He, Y.; Ma, Y.; Hou, H.; Guo, X.; Du, W.; Zhao, Y.; Xia, L. Engineering herbicide-resistant rice plants through CRISPR/Cas9-mediated homologous recombination of acetolactate synthase (2016), Mol. Plant, 9, 628-631 .
[Vercellino 2018] Vercellino, R.B.; Pandolfo, C.E.; Breccia, G.; Cantamutto, M.; Presotto, A. AHAS Trp574Leu substitution in Raphanus sativus L. screening, enzyme activity and fitness cost (2018), Pest Manag. Sci., 74, 1600-1607 .
[Yang 2018] Yang, Q.; Deng, W.; Wang, S.; Liu, H.; Li, X.; Zheng, M. Effects of resistance mutations of Pro197, Asp376 and Trp574 on the characteristics of acetohydroxyacid synthase (AHAS) isozymes (2018), Pest Manag. Sci., 74, 1870-1879 .
[Scarabel 2015] Scarabel, L.; Pernin, F.; Delye, C. Occurrence, genetic control and evolution of non-target-site based resistance to herbicides inhibiting acetolactate synthase (ALS) in the dicot weed Papaver rhoeas (2015), Plant Sci., 238, 158-169 .
[Zheng 2015] Zheng, P.; Sun, X.; Guo, L.; Shen, J. Cloning, expression, and characterization of an acetolactate synthase (ALS) gene from Anabaena azotica (2015), Process Biochem., 50, 1349-1356 .